Organism: Homo sapiens

Regulation collected from pathway and interaction resources:
E2F4 (Transcription factor E2F4) regulates transcription of [this gene product] [HTRIdb; PMID 17531812]

Intercellular roles and location: cell surface, plasma membrane, receptor, transmembrane

Target: OR6C4
Identifier: Q8NGE1
Protein name: Olfactory receptor 6C4